# T-box(Asn) regulon

Organism: Streptococcus sanguinis SK36
Source: RegPrecise 3
Regulator type: RNA regulatory element
Size: 4 genes in 1 operons
Method: comparative genomics reconstruction; positions are relative to the first gene's start codon

Regulated operons:
Operon aspS2-gatC-gatA-gatB
  Element: TAAAAGTAAAAGAGA... at -314 (score 79.2)
  aspS2 (SSA_0568): Aspartyl-tRNA synthetase (EC 6.1.1.12)
  gatC (SSA_0569): Aspartyl-tRNA(Asn) amidotransferase subunit C (EC 6.3.5.6) @ Glutamyl-tRNA(Gln) amidotransferase subunit C (EC 6.3.5.7)
  gatA (SSA_0570): Aspartyl-tRNA(Asn) amidotransferase subunit A (EC 6.3.5.6) @ Glutamyl-tRNA(Gln) amidotransferase subunit A (EC 6.3.5.7)
  gatB (SSA_0571): Aspartyl-tRNA(Asn) amidotransferase subunit B (EC 6.3.5.6) @ Glutamyl-tRNA(Gln) amidotransferase subunit B (EC 6.3.5.7)

Biological process: Amino acid metabolism
Effector: Asn-tRNA
Regulator family: RF00230
Regulog: T-box(Asn) - Streptococcaceae
